MIBiG BGC0001250: epichloenin A

Organism: Epichloe festucae (NCBI taxon 35717)
Biosynthetic class: NRPS, Type I
Locus: JN132403.1
Annotation: completeness unknown, quality questionable.

Compounds
- epichloenin A: C46H74N12O18, 1082.5244 Da; SMILES C/C(=C\C(=O)N(CCC[C@H]1C(=O)NCC(=O)NCC(=O)NCC(=O)NCC(=O)N[C@H](C(=O)N[C@H](C(=O)N[C@H](C(=O)N1)CCCN(C(=O)/C=C(\C)/CCO)O)CCCN(C(=O)/C=C(\C)/CCO)O)CCC(=O)N)O)/CCO; bioactivity: siderophore; database ids pubchem:101570776

Assembly line
Modules named Unk have no recorded position, so they may be out of order or listed twice.
Module Unk01 on sidN (NRPS type1): adenylation selecting glycine [Structure-based inference [PMID 23658520]]
Module Unk02 on sidN (NRPS type1): adenylation selecting glutamine [Structure-based inference [PMID 23658520]]
Module Unk03 on sidN (NRPS type1): adenylation selecting N5-trans-anhydromevalonyl-N5-hydroxyornithine [Structure-based inference; Knock-out studies]

Genes, in cluster order
- sidN (AET13875.1): epichloenin A synthetase. predicted role: biosynthetic; domain order AMP-binding - Condensation_DCL - AMP-binding - PKS_PP - Condensation_DCL - AMP-binding - PP-binding - Condensation_DCL - PKS_PP - Condensation_DCL - PP-binding - Condensation_DCL

References: PMID 23658520, doi:10.1371/journal.ppat.1003332